MNXR202410: reaction in the MetaNetX namespace

Reaction: prostaglandin F2alpha [side 1] + a dicarboxylate [side 2] = prostaglandin F2alpha [side 2] + a dicarboxylate [side 1]
Mass and charge balanced. Transport between compartments.
Compounds:
- prostaglandin F2alpha (MNXM1364070; chebi:57404), C20H33O5, charge -1, SMILES CCCCC[C@H](O)/C=C/[C@@H]1[C@@H](C/C=C\CCCC(=O)[O-])[C@@H](O)C[C@H]1O
- a dicarboxylate (MNXM735802; chebi:28965), C2O4*, charge -2, SMILES O=C([O-])[*]C(=O)[O-]

The same reaction in each source database:
- Rhea 76119: prostaglandin F2alpha(out) + a dicarboxylate(in) = prostaglandin F2alpha(in) + a dicarboxylate(out)
